Curated chemical-gene interactions, Comparative Toxicogenomics Database (part 2 of 14)
Organism: Homo sapiens

The compound affects the expression of mRNA:
- A1BG, ABCA5, ABCB6, ABCC4, ABTB1, ACOT1, ADAMTS14, ADAT2, ADSS2, AK5, ALDH16A1, ALG13, ALKBH7, ANKZF1, ARHGAP19, ARHGAP29, ARHGEF28, ARL6IP6, ARMC9, ARPP19, ARSA, ARSD, ASCC2, ASF1B, ASPH, ATAD2, ATAD5, ATF4, ATG4C, ATRIP, ATXN7L1, AURKB, BARD1, BCAR3, BCAS4, BCL2L1, BDP1, BGN, BICRA, BMS1, BRCA2, BRIP1, BTBD10, BTNL2, BUD13, BZW1, CAPN3, CAPZA1, CARD9, CARMIL3, CASP2, CASP3, CCDC134, CCDC82, CCDC9, CCNH, CCT8, CD59, CD79A, CD9, CDC45, CDC7, CDCA5, CDCA7, XTBD1, CENPI, CENPN, CENPO, CENPQ, CENPS, CEP192, CES1, CES4A, CFD, CHAF1B, CHERP, CIT, CKAP2L, CKLF, CLEC4M, CNOT9, CNTLN, COL12A1, COL1A1, COL27A1, COMMD6, COPS3, COQ8B, COX11, CPAP, CSE1L, CYB5R2, DAGLB, DCAF1, DCAKD, DDX17, DDX23, DENND3, DEPDC1, DERL3, DGCR11, DNA2, DNAH11, DNAJB2, DNAJC9, DONSON, DPY19L1, DSCC1, DSN1, DTL, DUS4L, DUT, E2F2, E2F7, E2F8, ECT2, EEF1A1, EEF1A1P15, EID2B, EIF1, EIF4A3, EME1, EMP2, ENOPH1, ERI1, ERI2, ERMP1, ESPL1, ETFRF1, ETS2, ETV1, EXO5, EXOSC8, EZH2, FABP4, FADS3, FAF1, FAM110A, FAM111A, FAM117A, TIMCC, FAM95B1, FANCB, FANCI, FANCL, FBXO41, FBXO43, FBXO5, FEN1, FHIP1A (PMID 22574217)
- FKBP5, FLNA, FOLR3, FOXD1, FOXRED1, FSCN2, FTCD, FTSJ1, GGT7, GLMN, GLO1, GLYATL1, GMNN, GNPTAB, GOLGA6L9, GOLGA8A, GOLGA8IP, GPN1, H1-3, H1-5, H19, H2AC1, H2AC13, H2AC21, H2BC21, H3-3B, H3C10, H3C12, H3C2, H3C7, H4C13, H4C4, HACD3, HAUS5, HAUS8, HBG1, HELZ, HERPUD1, HIPK2, HIRIP3, HJURP, HLA-A, HLA-G, HLTF, HMGB3, HMMR, HNRNPC, HNRNPDL, HNRNPF, HOTAIR, HPRT1, HS2ST1, HSPA9, HVCN1, ICAM4, ICMT, IFITM2, IFITM3, IGBP1, IGLV2-14, INO80, INTS5, INTS7, INTU, IP6K2, IPO11, ITGB3BP, ITPRID2, JADE2, KAT7, KCTD9, KDM4A, KDM4B, KDM4D, KHDRBS3, KIF14, KLF7, KLHL28, KLHL35, LAMB2, LAMC2, LAYN, LCMT2, LDHA, LIN52, LIN9, LTA4H, LYPLA1, LYRM7, LYST, MANEA, MAP2K6, MAP3K5, MAPDA, MAPRE1, MARK4, MBL1P, MCM2, MCM3, MCM5, MCM7, MCM8, MCUB, MELK, METAP1, MINPP1, MIS12, MLLT3, MMP19, MMP2, MND1, MOSPD1, MPDU1, MPHOSPH8, MRC2, MRPL17, MRPL39, MTBP, MTERF3, MTMR12, MTMR6, MTRF1L, MTSS2, MUC2, MXRA8, MYRIP, NAP1L4, NASP, NCAPD3, NCAPH2, NCKAP5L, NCOA5, NDC80, NDRG3, NDST1, NEIL3, NFE2L3, NHS, NMNAT1, NOP53, NPAS2, NRIP1, NRM, NSMCE4A, NTM, NUDT17, NUDT21, NUP205, NUP35, NUP50 (PMID 22574217)
- NUP58, OGFRL1, OLA1, OR5A2, ORC1, ORC5, ORC6, OSBPL1A, OSBPL8, OXER1, P2RX4, PABIR2, PAFAH1B2, PAFAH1B3, PALB2, PANK4, PARP1, PARP2, PCID2, PCMTD2, PCNA, PDLIM7, PEX3, PHB1, PHF19, PHF20L1, PI4K2B, PICK1, PIP4P2, PLCB4, PLD2, PLEKHH3, PLP2, POLD1, POLD3, POLE, POLE3, POT1, PPP1CC, PPP1R8, PRMT3, PRMT7, PRPF40B, PSMB2, PSMC3IP, PSMD2, PTH2, PTPDC1, PXK, QTGAL, RAB30, RAB9B, RAD51B, RAD51D, RAD54L, RANBP6, RAPGEF6, RASSF7, RBBP4, RBBP8, RBCK1, RDX, REL, REV3L, RFC2, RFC4, RGMA, RHOQ, RNASEH2B, RNF19B, RNF4, RNPC3, RNPS1, RPS27, RRM2, RRP15, SAMD14, SAMD4B, SAT2, SATB1, SCAND2P, SCAND3, SCARNA2, SCML2, SENP1, SENP2, SERHL2, SEZ6, SFMBT1, SGO2, SHISA4, SHISA5, SIRPB2, SKA3, SLBP, SLC22A5, SLC25A45, SLC27A1, SLC35E3, SLC40A1, SLC46A1, SLC5A2, SLC7A1, SLC7A7, SLK, SMARCD3, SMC3, SNORD15A, SNRNP27, SPEG, SRFBP1, SRR, SSTR3, STIL, STK24, STK36, STX16, SUB1, SUMF1, SYNJ2, TBC1D2, TEAD2, TEAD3, TEP1, TET2, TFAM, TFDP1, TGFB1I1, TGFBRAP1, THOC1, TLE1, TM4SF1, TMEM161A, TMEM209, TMEM95, TMEM97, TNPO1, TNPO3, TNRC18, TNRC6C, TPM2, TPM3, TRDMT1, TRIM16L, TRIM26, TRIP13, TRMT2B, TSFM, TTC39B, TUBGCP3 (PMID 22574217)
- TUBGCP5, U2AF1L4, UAP1, UBA2, UBA6, UBE2E3, UBE2J2, UBE2T, UBE4B, UBN2, UBQLNL, UBR7, UCP3, ULK1, UNC119B, USF2, USP10, USP39, USP53, VAMP2, VMA21, VOPP1, VPS13B, VRK1, WASHC1, WDHD1, WDR37, WDR76, WDR90, WRAP53, XPA, XPO4, YEATS4, YTHDF1, YTHDF2, ZBED4, ZFP91, ZMYM2, ZMYND8, ZNF100, ZNF132, ZNF180, ZNF184, ZNF197, ZNF234, ZNF264, ZNF33A, ZNF367, ZNF460, ZNF550, ZNF551, ZNF555, ZNF561, ZNF606, ZNF630, ZNF641, ZNF677, ZNF684, ZNF70, ZNF714, ZNF728, ZNF730, ZNF788P, ZNF799, ZNF800, ZNF846, ZNF879, ZNF91, ZNF93, ZWINT (PMID 22574217)
- ABCC9, ABCE1, ABHD13, ABL2, ACOT12, ACSL5, ACSM2A, ADAM28, ADAMDEC1, ADAMTS3, ADAMTS9, ADH1C, ADH6, AGPAT2, AGTR1, AGXT2, AHNAK2, AHSG, AKAP11, ALCAM, ALDH1A2, ALDH3A1, ALDH3B1, AMIGO2, ANP32E, ANXA1, ANXA13, AP1AR, APCDD1, APOA5, APOBEC3B, AREG, ARHGAP24, ARL8A, ARRDC4, ASAP1, ASPA, ATL1, ATP6V0E2, B3GALT4, BBOX1, BCL2L14, BCO1, BDH2, BDKRB1, BDKRB2, BMF, BRCA1, BTN2A2, BUB1, CLMB, C1orf21, C2orf69, CACNA1H, CANT1, CARMIL1, CAV1, CAV3, CCL20, CCN2, CCNA2, CCNB2, CCNL1, CCNY, CDC14B, CDC25C, CDH1, CDK19, CDKN2B, CELSR2, CENPE, CEP55, CFAP69, CFAP97, CGN, CHDH, CISD1, CKB, CLBA1, CLDN2, CLIC5, CNOT2, COBLL1, COL15A1, CPED1, CPN1, CPT1A, CREB3L3, CRIM1, CUX2, CX3CL1, CXCL10, CXCL11, CXCL13, CXCL14, CXCL2, CXCL3, CYB561A3, CYBRD1, CYP1A1, CYP1A2, CYP1B1, CYP2C19, CYP2E1, CYP3A4, CYP3A43, CYP4F22, CYTH1, DACT2, DDHD1, DDX10, DEPDC5, DIAPH3, DIMT1, DIO1, DIPK1A, DIPK1B, DLGAP5, DLL1, DNAJC22, DOCK5, DPF3, DR1, DRC2, DUSP6, EBF4, EDNRB, EEF1A2, EGLN3, EGR1, EGR2, ELL2, ELP2, EMP3, ENPP2, EPB41L1, ERBB2, EREG, ESR1, EXOSC6, EYA2, F3, FAM169A, FAM216A, TSLIG3B, FANCC, FAT1, FAXDC2, FBXO2, FBXO25 (PMID 22298810)
- FCHSD2, FES, FHL2, FILIP1L, FMO5, FOSL1, FSTL3, G2E3, GADD45G, GATD1, GBP2, GBP4, GCLM, GDF15, GDF6, GFPT2, GFRA1, GHR, GIMAP5, GLCCI1, GNA13, GNAZ, GNMT, GPAM, GPAT4, GPR135, GPR157, GPX3, GRIA3, GSTM5, GUCY1B1, HAL, HAO2, HES1, HGF, HIF1A, HMGCS2, HPDL, HS1BP3, HSD17B13, HSD17B2, HSD17B6, HSDL2, HSPA13, HSPH1, IGFBP1, IL17RB, IL18, IL1B, IMPA2, INAVA, ITGB6, ITPK1, ITPKA, IYD, JDP2, KBTBD8, KCNB1, KCNK1, KCNK5, KCNN2, KIF20A, KLF5, KLHL34, KRAS, LAPTM4B, LCORL, LCP1, LECT2, LEPR, LGR4, LHX9, LIMD1, LMO7, LRP2, LRP8, LSS, MAFB, MAFF, MAPK11, MARCHF2, MATN2, MB, MBL2, MCCC1, MDFIC, MEIS2, MEOX2, MICU3, MME, MOB3B, MS4A6A, MTHFD2L, MYC, MYSM1, MZT2B, NAV2, NCAPG, NDFIP2, NDRG2, NEDD4L, NEURL2, NEXN, NFE2L2, NFKBIZ, NHERF2, NHLRC2, NNT, NQO1, NRP1, NSUN6, NT5E, NUSAP1, OGDHL, P2RX5, P2RX7, P2RY6, PAQR4, PARD6B, PBLD, PBXIP1, PC, PCED1B, PCSK4, PCSK5, PDGFRB, PDLIM2, PDZK1IP1, PFKFB1, PHACTR2, PHLDA1, PIK3R1, PKLR, PKN2, PLA1A, PLA2G7, PLAC8, PLCE1, PLEKHA1, PLEKHF1, PLPP1, PLPPR1, PMM1, PON1, PPARGC1A, PPL, PPP1R3B, PRC1, PRKAR1B, PRRG4 (PMID 22298810)
- PRSS23, PTGS2, PTPRD, PWWP3A, QKI, RAB33B, RAB38, RANBP3L, RASL12, RASSF4, RASSF6, RCAN2, RDH16, RGS2, RGS9, RND1, RSAD2, RSPH1, RUNX3, SBSPON, SCAMP1, SCG5, SDS, SEC24A, SEL1L3, SEMA3C, SERINC5, SERPINA11, SERPINE1, SERPINE2, SERTAD2, SESN3, SGCA, SGPP1, SHMT1, SIK1, SIRPA, SLC10A1, SLC10A7, SLC12A7, SLC13A3, SLC13A5, SLC16A4, SLC16A6, SLC16A7, SLC19A2, SLC1A2, SLC1A3, SLC22A3, SLC23A3, SLC25A25, SLC25A32, SLC25A47, SLC2A1, SLC2A2, SLC3A1, SLC4A7, SLC5A6, SLC66A2, SLC67A1, SLC67A2, SLC6A6, SLC7A5, SLC9D1, SLCO1B3, SLFNL1, SMG8, SMOC1, SNCAIP, SNRK, SNX16, SOCS2, SOS1, SOX4, SPARCL1, SPECC1L, SPON2, SPP1, SPRED1, SRD5A2, ST13, STC2, STEAP1, STEAP2, STK16, STX11, SVIP, SYBU, SYTL2, SYTL4, TAF15, TAT, TBC1D2B, TBX3, TENT5C, TGFBR3, THBD, TIPARP, TLE2, TMCC1, TMEM100, TMEM106B, TMEM138, FAABTP, TMOD1, TMX1, TNFAIP2, TNFRSF1B, TNFRSF21, TNFRSF9, TNFSF10, TNS1, TP53I11, TP53INP2, TPRA1, TRIM43, TRMT1L, TRNP1, TRPV4, TSKU, TSPAN5, TTC9, TTF2, TTK, TTLL12, TTYH3, TXNRD1, UBE2C, UBE2D1, UGCG, UGT1A6, ULK2, UPP2, VCAM1, VMP1, VRK3, VWA1, VWCE, WASHC4, WDR3, WDTC1, WHRN, WNT5B, YIPF5, YOD1, ZBTB1, ZBTB11, ZBTB21, ZBTB33, ZBTB38 (PMID 22298810)
- ZBTB41, ZMYND12, ZNF143, ZNF207, ZNF292, ZNF354C (PMID 22298810)
- CCDC80, COL1A2, COL5A1, COL5A2, COL5A3, COL8A1, COMP, DCN, EGFL6, ELN, FBLN1, FBN1, FGF2, FGFBP3, FGFR3, FGFR4, IGFBP5, ITGA8, LUM, PECAM1, PENK, POSTN, SMOC2, SPARC, TMEM119, TNC, VCAN (PMID 36370075)
- ACSM5, AKR1B1, AKR1D1, ALDH8A1, ALPL, CCND1, DAO, FABP1, G6PC1, HOGA1, IGFBP3, IGFBP4, LEAP2, MAP1B, NANOS1, PCK1, SAA4, SLC38A4, SLC7A11, SPINK1, SULT2A1, ZFP36L2 (PMID 20106945)
- ACAN, AHR, AHRR, BMP2, COL13A1, COL2A1, SOX9, TGFB1, TGFBR1, TGFBR2, TNFRSF11B (PMID 31887333)
- BGLAP, DLX5, FGF18, FGF9, IBSP, OGN, RUNX2, SP7, SPOCK1, TWIST1 (PMID 30203000)
- CDC42SE2, SEC11C (PMID 19684285)
- NFKB1, SLC2A4 (PMID 17107852)
- SLC26A3 (PMID 21632981)

The compound results in increased expression of protein:
- ACTB, ANXA1, CNFN, CRCT1, DSP, IVL, JUP, KRT14, KRT16, KRT5, KRT6A, LCE1A, LCE1F, LCE3D, LCE3E, PKP1, S100A10, S100A11, S100A16, SPRR1A, SPRR1B, SPRR2A, SPRR2D, SPRR2G (PMID 37788135)
- AFP, ALB, AMBP, FAM50A, FGA, FN1, FST, GDI1 (PMID 16083274)
- ARNT, EGF, EGFR, TGFB2, TGFB3 (PMID 9787404)
- MMP1, MMP12, MMP13, MMP3 (PMID 15531779)
- CCND1, CCNE1, CDK4 (PMID 27312872)
- UGT1A1, UGT1A4, UGT1A6 (PMID 16155002)
- ATF4, HSPA5 (PMID 38437907)
- BCL6, PTPN6 (PMID 27546522)
- CTNNB1, VIM (PMID 22902829)
- CYP19A1, ELAVL1 (PMID 19962423)
- CYP1A1, CYP1B1 (PMID 10357772)
- HK2, PFKP (PMID 36753968)
- IL24, SERPINB2 (PMID 25445724)
- KRT10, PPARD (PMID 21410761)
- ABCC4 (PMID 20395535)
- ABCG2 (PMID 15917307)
- ACTA2 (PMID 26860701)
- AGR2 (PMID 20299546)
- AHR (PMID 17012224)
- AHRR (PMID 24806346)
- ALPL (PMID 18724896)
- BMF (PMID 31536130)
- CCL1 (PMID 16679317)
- CCNG2 (PMID 22596188)
- CCR2 (PMID 21685244)
- CDKN1A (PMID 12203118)
- CDKN1B (PMID 15157999)
- CYP1A2 (PMID 11370663)
- EGLN1 (PMID 18072750)
- EGR1 (PMID 15342960)
- FLG (PMID 21835898)
- HES1 (PMID 14722248)
- IGFBP1 (PMID 15496506)
- IL1B (PMID 10496962)
- LCK (PMID 29860352)
- LHCGR (PMID 20823264)
- MMP10 (PMID 24576722)
- MUC5AC (PMID 20971882)
- MYC (PMID 16327978)
- NQO2 (PMID 11154737)
- NR3C1 (PMID 17552871)
- PAEP (PMID 15886252)
- PGR (PMID 15570619)
- PRKN (PMID 37979659)
- PTGS2 (PMID 17823287)
- SNAI2 (PMID 24154488)
- TGFA (PMID 11309286)
- TGM1 (PMID 16985168)
- VAV1 (PMID 20561557)
- VEGFA (PMID 19182260)
- WNT5A (PMID 21802500)

The compound results in decreased expression of protein:
- FASN, FDFT1, FDPS, HMGCR, IDI1, MVD, SCD (PMID 31225620)
- CDKN2A, CDKN2B, TP53 (PMID 17070097)
- PCK1, PCK2, SLC2A2 (PMID 31520823)
- ADH1A, ADH4 (PMID 27055685)
- ADH1B, G6PC1 (PMID 26159488)
- CCND1, CDKN1A (PMID 15322241)
- CD83, CD86 (PMID 27783115)
- CXCL12, CXCR4 (PMID 17517823)
- CYP19A1, FSHR (PMID 20823264)
- IL2, NFKB1 (PMID 16696175)
- KRT7, MUC1 (PMID 21410761)
- AHR (PMID 12200463)
- AHRR (PMID 30096437)
- AMBP (PMID 16083274)
- ARNT (PMID 9783729)
- ARNT2 (PMID 26567990)
- BCL2 (PMID 9677421)
- BRCA1 (PMID 20631324)
- CD34 (PMID 28049042)
- CD69 (PMID 29107001)
- CD82 (PMID 21685244)
- CDH1 (PMID 16619036)
- CTNNB1 (PMID 22134133)
- CXCR1 (PMID 16517565)
- CYP2E1 (PMID 28673560)
- E2F1 (PMID 21802500)
- ESR1 (PMID 12021401)
- FLG (PMID 24161567)
- IGFBP6 (PMID 18724896)
- KRT14 (PMID 26971374)
- NPC1 (PMID 19131362)
- SOX4 (PMID 22034498)
- TGFB1 (PMID 9787404)

The compound results in increased activity of protein:
- UGT1A1, UGT1A3, UGT1A4 (PMID 16155002)
- AKT1, MAPK1 (PMID 16051281)
- CEBPB, JUN (PMID 19147701)
- AHR (PMID 10544064)
- ALPL (PMID 30203000)
- ARNT (PMID 15982688)
- CDK7 (PMID 9705214)
- CYP19A1 (PMID 19962423)
- CYP1A1 (PMID 10080920)
- CYP1A2 (PMID 16426572)
- CYP1B1 (PMID 14637189)
- ESR1 (PMID 19574409)
- MAP2K1 (PMID 15313166)
- MAPK3 (PMID 27117977)
- MMP2 (PMID 24469321)
- MMP9 (PMID 15922868)
- NQO1 (PMID 3143724)
- PRKCQ (PMID 15691325)
- SOD1 (PMID 11589571)
- TERT (PMID 16327978)
- TYR (PMID 20973933)
- UGT1A6 (PMID 12948865)
- XDH (PMID 16226770)

The compound results in increased phosphorylation of protein:
- AKT1, GSK3B, PDK1 (PMID 27312872)
- AHR, ARNT (PMID 20450880)
- CDC25C, CDK1 (PMID 22266097)
- EGFR, SP1 (PMID 20971882)
- IGF1R, IRS1 (PMID 9683191)
- MAPK1, MAPK3 (PMID 15313166)
- GJA1 (PMID 19121332)
- JUN (PMID 15019843)
- MAPK8 (PMID 24469321)
- MDM2 (PMID 19751709)
- PLA2G4A (PMID 25797602)
- SRC (PMID 21145940)
- VAV1 (PMID 20561557)

The compound affects the expression of protein:
- BGLAP, BMP2, CYP1A1, CYP1B1, RUNX2, SMAD4, TGFB1 (PMID 31887333)
- FOS, FOSB, FOSL1, FOSL2, JUNB (PMID 16985168)
- ESR1 (PMID 17960587)

The compound results in increased secretion of protein:
- AREG, EREG, PDGFA (PMID 23625689)
- CCL2 (PMID 21685244)
- CTSD (PMID 7909315)
- CXCL8 (PMID 16517565)
- IL22 (PMID 21525997)
- PAEP (PMID 15886252)
- PDGFB (PMID 25896968)
- TGFA (PMID 2033054)
- TNF (PMID 17934341)

The compound affects the localization of protein:
- CDC37, SRC (PMID 17223712)
- AHR (PMID 15572374)
- ARNT (PMID 25826687)
- CYP1B1 (PMID 19138946)
- MRTFA (PMID 27697457)
- MYC (PMID 16327978)
- NFATC1 (PMID 19028555)
- PRKCA (PMID 19121332)
- PRKCQ (PMID 15691325)

The compound results in decreased activity of protein:
- ACHE (PMID 23426015)
- CAT (PMID 15213807)
- CYP1A2 (PMID 15659567)
- GSR (PMID 23152189)
- HSF1 (PMID 34170685)
- SMPD1 (PMID 19131362)

The compound results in increased expression of:
- MMP1, MMP2, MMP9 (PMID 17003102)
- ABCG2 (PMID 23081912)
- CYP1B1 (PMID 27697457)

The compound results in decreased phosphorylation of protein:
- FOXO3, MTOR (PMID 22266097)
- PTEN (PMID 27312872)
- RB1 (PMID 15157999)

The compound affects the activity of protein:
- AHR (PMID 11597580)
- CYP19A1 (PMID 12916318)
- PRKCA (PMID 8946564)

The compound results in decreased expression of:
- CYP2E1 (PMID 27055685)
- EGFR (PMID 1336723)
- NR3C1 (PMID 19356061)

The compound affects the methylation of 5' UTR:
- DLK1, EGR2, SFRP5 (PMID 28011154)

The compound affects the methylation of exon:
- DLK1, EGR2, SFRP5 (PMID 28011154)

The compound binds to protein:
- AHR (PMID 10478797)
- MMP9 (PMID 32278787)

The compound results in increased degradation of protein:
- AHR, ESR1 (PMID 10922479)

The compound results in decreased secretion of protein:
- CXCL8 (PMID 16517565)
- TFF1 (PMID 9276643)

The compound results in increased stability of mRNA:
- CYP19A1 (PMID 19962423)
- TGFA (PMID 1447203)

The compound affects the methylation of gene:
- EGR2, PRDM16 (PMID 28011154)

The compound affects the methylation of promoter:
- EGR2, SFRP5 (PMID 28011154)

The compound results in increased expression of mRNA alternative form:
- IL33 (PMID 31093659)
- NQO1 (PMID 2843525)

The compound affects the phosphorylation of protein:
- SMAD2, SMAD3 (PMID 31887333)

The compound results in decreased sumoylation of protein:
- AHR (PMID 22495806)

The compound results in increased localization of protein:
- AHR (PMID 20450880)

The compound results in increased methylation of promoter:
- BRCA1 (PMID 22197621)

The compound results in decreased susceptibility to protein:
- CD40LG (PMID 20702590)

The compound analog results in increased expression of mRNA:
- CYP1A1 (PMID 26001051)

The compound results in increased expression of mRNA polymorphism:
- CYP1B1 (PMID 15596250)

The compound results in decreased degradation of mRNA:
- EGR1 (PMID 15342960)

The compound results in increased activity of mRNA:
- ENPP2 (PMID 19028555)

The compound results in increased ubiquitination of protein:
- ESR1 (PMID 12612060)

The compound results in increased acetylation of protein:
- H3-4 (PMID 15964790)

The compound affects the localization of mRNA:
- NFE2L2 (PMID 20599494)

The compound results in decreased expression of mRNA alternative form:
- PGR (PMID 16009159)

The compound results in decreased expression of protein alternative form:
- PGR (PMID 16009159)

The compound results in increased activity of promoter:
- PRKN (PMID 38437907)

The compound results in decreased chemical synthesis of mRNA:
- TGFB2 (PMID 1447203)

Interactions in context:
- [Estradiol co-treated with the compound] results in decreased expression of ABCA12 mRNA (PMID 19619570)
- [Estradiol co-treated with the compound] results in increased expression of ABCC3 mRNA (PMID 19619570)
- [Estradiol co-treated with the compound] results in increased expression of ABCC4 mRNA (PMID 19619570)
- [Estradiol co-treated with the compound] results in increased expression of ABCC5 mRNA (PMID 19619570)
- [Endosulfan co-treated with the compound] results in decreased expression of ABCC9 mRNA (PMID 26159488)
- Endosulfan inhibits the reaction [the compound results in decreased expression of ABCD2 mRNA] (PMID 26159488)
- [Triiodothyronine co-treated with the compound] results in decreased expression of ABCF3 mRNA (PMID 14761676)
- 2-methyl-2H-pyrazole-3-carboxylic acid (2-methyl-4-o-tolylazophenyl)amide inhibits the reaction [the compound results in increased expression of ABCG2 mRNA] (PMID 23625689)
- [Estradiol co-treated with the compound] results in increased expression of ABCG2 mRNA (PMID 19619570)
- [Endosulfan co-treated with the compound] results in decreased expression of ABCG8 mRNA (PMID 26159488)
- [the compound co-treated with 2-methyl-2H-pyrazole-3-carboxylic acid (2-methyl-4-o-tolylazophenyl)amide] results in decreased expression of ABHD17B mRNA (PMID 29704546)
- Endosulfan inhibits the reaction [the compound results in decreased expression of ABI3BP mRNA] (PMID 26159488)
- 2-methyl-2H-pyrazole-3-carboxylic acid (2-methyl-4-o-tolylazophenyl)amide inhibits the reaction [the compound results in decreased activity of ACHE protein] (PMID 23426015)
- 2-methyl-2H-pyrazole-3-carboxylic acid (2-methyl-4-o-tolylazophenyl)amide inhibits the reaction [the compound results in decreased expression of ACHE mRNA] (PMID 23426015)
- [Estradiol co-treated with the compound] results in increased expression of ACKR3 mRNA (PMID 19619570)
- the compound promotes the reaction [AHR protein binds to ACSL1 gene] (PMID 28681081)
- [the compound co-treated with Cycloheximide] affects the expression of ACSL3 mRNA (PMID 19684285)
- AHR protein affects the reaction [the compound results in increased expression of ACTA2 protein] (PMID 27697457)
- N-(2-cyclohexyloxy-4-nitrophenyl)methanesulfonamide inhibits the reaction [the compound results in increased expression of ACTA2 protein] (PMID 27697457)
- the compound promotes the reaction [AHR protein binds to ACTA2 promoter] (PMID 27697457)
- zileuton inhibits the reaction [the compound results in increased expression of ACTA2 protein] (PMID 27697457)
- the compound promotes the reaction [Estradiol results in decreased expression of ACTG1 mRNA] (PMID 11179685)
- [Endosulfan co-treated with the compound] results in increased expression of ADAM12 mRNA (PMID 26159488)
- [Triiodothyronine co-treated with the compound] results in decreased expression of ADAM19 mRNA (PMID 14761676)
- ADAR protein inhibits the reaction [the compound results in increased expression of CYP1A1 protein] (PMID 26601943)
- 2-methyl-2H-pyrazole-3-carboxylic acid (2-methyl-4-o-tolylazophenyl)amide inhibits the reaction [the compound results in increased expression of ADGRF1 mRNA] (PMID 23625689)
- [Estradiol co-treated with the compound] results in decreased expression of ADGRG6 mRNA (PMID 19619570)
- 2-methyl-2H-pyrazole-3-carboxylic acid (2-methyl-4-o-tolylazophenyl)amide inhibits the reaction [the compound results in decreased expression of ADH1A mRNA] (PMID 27055685)
- 2-methyl-2H-pyrazole-3-carboxylic acid (2-methyl-4-o-tolylazophenyl)amide inhibits the reaction [the compound results in decreased expression of ADH1A protein] (PMID 27055685)
- AHR protein affects the reaction [the compound results in decreased expression of ADH1A mRNA] (PMID 27055685)
- AHR protein affects the reaction [the compound results in decreased expression of ADH1A protein] (PMID 27055685)
- ARNT protein affects the reaction [the compound results in decreased expression of ADH1A mRNA] (PMID 27055685)
- [Endosulfan co-treated with the compound] results in decreased expression of ADH1A mRNA (PMID 26159488)
- 2-methyl-2H-pyrazole-3-carboxylic acid (2-methyl-4-o-tolylazophenyl)amide inhibits the reaction [the compound results in decreased expression of ADH1B mRNA] (PMID 27055685)
- AHR protein affects the reaction [the compound results in decreased expression of ADH1B mRNA] (PMID 27055685)
- ARNT protein affects the reaction [the compound results in decreased expression of ADH1B mRNA] (PMID 27055685)
- [Endosulfan co-treated with the compound] results in decreased expression of ADH1B mRNA (PMID 26159488)
- [Endosulfan co-treated with the compound] results in decreased expression of ADH1B protein (PMID 26159488)
- Endosulfan promotes the reaction [the compound results in decreased expression of ADH1B protein] (PMID 26159488)
- [Endosulfan co-treated with the compound] results in decreased expression of ADH1C mRNA (PMID 26159488)
- 2-methyl-2H-pyrazole-3-carboxylic acid (2-methyl-4-o-tolylazophenyl)amide inhibits the reaction [the compound results in decreased expression of ADH4 mRNA] (PMID 27055685)
- 2-methyl-2H-pyrazole-3-carboxylic acid (2-methyl-4-o-tolylazophenyl)amide inhibits the reaction [the compound results in decreased expression of ADH4 protein] (PMID 27055685)
- AHR protein affects the reaction [the compound results in decreased expression of ADH4 mRNA] (PMID 27055685)
- AHR protein affects the reaction [the compound results in decreased expression of ADH4 protein] (PMID 27055685)
- ARNT protein affects the reaction [the compound results in decreased expression of ADH4 mRNA] (PMID 27055685)
- ARNT protein affects the reaction [the compound results in decreased expression of ADH4 protein] (PMID 27055685)
- [Endosulfan co-treated with the compound] results in decreased expression of ADH4 mRNA (PMID 26159488)
- Endosulfan promotes the reaction [the compound results in decreased expression of ADH4 mRNA] (PMID 28673560)
- the compound promotes the reaction [Endosulfan results in decreased expression of ADH4 mRNA] (PMID 28673560)
- 2-methyl-2H-pyrazole-3-carboxylic acid (2-methyl-4-o-tolylazophenyl)amide inhibits the reaction [the compound results in decreased expression of ADH6] (PMID 27055685)
- 2-methyl-2H-pyrazole-3-carboxylic acid (2-methyl-4-o-tolylazophenyl)amide inhibits the reaction [the compound results in decreased expression of ADH6 mRNA] (PMID 27055685)
- AHR protein affects the reaction [the compound results in decreased expression of ADH6 mRNA] (PMID 27055685)
- ARNT protein affects the reaction [the compound results in decreased expression of ADH6 mRNA] (PMID 27055685)
- [Endosulfan co-treated with the compound] results in decreased expression of ADH6 mRNA (PMID 26159488)
- [Estradiol co-treated with the compound] results in decreased expression of ADIPOR2 mRNA (PMID 19619570)
- pifithrin inhibits the reaction [the compound results in increased expression of ADM mRNA] (PMID 20064835)
- [the compound co-treated with 2-methyl-2H-pyrazole-3-carboxylic acid (2-methyl-4-o-tolylazophenyl)amide] results in decreased expression of ADM5 mRNA (PMID 29704546)
- [the compound co-treated with Cycloheximide] results in increased expression of ADORA2B mRNA (PMID 19684285)
- [Endosulfan co-treated with the compound] results in decreased expression of AFM mRNA (PMID 26159488)
- AHR protein affects the reaction [the compound results in increased expression of AGR2 protein] (PMID 20299546)
- the compound promotes the reaction [AHR protein binds to AGR2 promoter] (PMID 20299546)
- [Endosulfan co-treated with the compound] results in decreased expression of AGXT2 mRNA (PMID 26159488)
- 1,2,5,6-dibenzanthracene inhibits the reaction [the compound binds to AHR protein] (PMID 3011254)
- 1,3-dihydro-1-(1-((4-(6-phenyl-1H-imidazo(4,5-g)quinoxalin-7-yl)phenyl)methyl)-4-piperidinyl)-2H-benzimidazol-2-one results in decreased susceptibility to [the compound affects the localization of AHR protein] (PMID 20832391)
- 1,4-dihydroxyanthraquinone inhibits the reaction [the compound results in increased activity of AHR protein] (PMID 19269596)
- 2-(1'H-indole-3'-carbonyl)thiazole-4-carboxylic acid methyl ester inhibits the reaction [the compound binds to AHR protein] (PMID 12409613)
- 2-((2,6-dichlorophenyl)amino)benzeneacetic acid 4-(3H-1,2-dithiol-3-thione-5-yl)phenyl ester inhibits the reaction [the compound results in increased activity of AHR protein] (PMID 19276279)
- 2-(2-amino-3-methoxyphenyl)-4H-1-benzopyran-4-one inhibits the reaction [the compound binds to AHR protein] (PMID 15572374)
- 2-(2-amino-3-methoxyphenyl)-4H-1-benzopyran-4-one promotes the reaction [the compound affects the localization of AHR protein] (PMID 15572374)
- 2,3,7,8-tetrachlorodibenzofuran inhibits the reaction [the compound binds to AHR protein] (PMID 15572374, 3011254)
- 2,4,3',5'-tetramethoxystilbene inhibits the reaction [the compound results in increased activity of AHR protein] (PMID 28279696)
- 2,4,6-tribromoanisole inhibits the reaction [the compound binds to AHR protein] (PMID 15657799)
- 2,6-dihydroxyanthraquinone inhibits the reaction [the compound results in increased activity of AHR protein] (PMID 19269596)
- 2-methyl-2H-pyrazole-3-carboxylic acid (2-methyl-4-o-tolylazophenyl)amide inhibits the reaction [the compound affects the localization of and results in increased activity of AHR protein] (PMID 38526216)
- 2-methyl-2H-pyrazole-3-carboxylic acid (2-methyl-4-o-tolylazophenyl)amide inhibits the reaction [the compound binds to and results in increased activity of AHR protein] (PMID 20634293)
- 2-methyl-2H-pyrazole-3-carboxylic acid (2-methyl-4-o-tolylazophenyl)amide inhibits the reaction [the compound results in decreased expression of AHR protein] (PMID 37217010)
- 2-methyl-2H-pyrazole-3-carboxylic acid (2-methyl-4-o-tolylazophenyl)amide inhibits the reaction [the compound results in increased activity of AHR protein] (PMID 38437907)
- [2-methyl-2H-pyrazole-3-carboxylic acid (2-methyl-4-o-tolylazophenyl)amide inhibits the reaction [the compound results in increased activity of AHR protein]] which results in decreased expression of ATF4 mRNA (PMID 38437907)
- [2-methyl-2H-pyrazole-3-carboxylic acid (2-methyl-4-o-tolylazophenyl)amide inhibits the reaction [the compound results in increased activity of AHR protein]] which results in decreased expression of ATF4 protein (PMID 38437907)
- 2-methyl-2H-pyrazole-3-carboxylic acid (2-methyl-4-o-tolylazophenyl)amide inhibits the reaction [[the compound results in increased activity of AHR protein] which results in increased expression of PRKN protein] (PMID 38437907)
- 2-methyl-2H-pyrazole-3-carboxylic acid (2-methyl-4-o-tolylazophenyl)amide inhibits the reaction [the compound results in increased activity of and results in increased localization of AHR protein] (PMID 38437907)
- 2-methyl-2H-pyrazole-3-carboxylic acid (2-methyl-4-o-tolylazophenyl)amide inhibits the reaction [the compound results in increased expression of AHR mRNA] (PMID 21493753)
- 3,3',4,5'-tetrahydroxystilbene inhibits the reaction [the compound promotes the reaction [AHR protein binds to CYP1A1 enhancer]] (PMID 20846786)
- 3,3',4,5'-tetrahydroxystilbene inhibits the reaction [the compound promotes the reaction [AHR protein binds to CYP1B1 enhancer]] (PMID 20846786)
- 3,3',4,5'-tetrahydroxystilbene inhibits the reaction [the compound results in increased activity of AHR protein] (PMID 28279696)
- 3,3'-diindolylmethane inhibits the reaction [the compound promotes the reaction [AHR protein binds to PTGS2 promoter]] (PMID 19056653)
- 3-(3-methoxyphenyl)-N-(3,4,5-trimethoxyphenyl)acrylamide inhibits the reaction [the compound affects the localization of and results in increased activity of AHR protein] (PMID 17183067)
- 3,4,5,4'-tetramethoxystilbene inhibits the reaction [the compound results in increased activity of AHR protein] (PMID 28279696)
- 3,4',5-trimethoxystilbene inhibits the reaction [the compound results in increased activity of AHR protein] (PMID 28279696)
- 3',4'-dimethoxy-alpha-naphthoflavone inhibits the reaction [the compound binds to AHR protein] (PMID 22235307)
- 3',4'-dimethoxy-alpha-naphthoflavone inhibits the reaction [the compound results in increased activity of AHR protein] (PMID 21127131)
- 3',4'-dimethoxyflavone inhibits the reaction [the compound binds to and results in increased activity of AHR protein] (PMID 11099636)
- 3',4'-dimethoxyflavone inhibits the reaction [[the compound binds to and results in increased activity of AHR protein] which results in increased activity of CYP1A1 protein] (PMID 11099636)
- 3'-methoxy-4'-nitroflavone inhibits the reaction [the compound affects the activity of AHR protein] (PMID 11597580)
- 3'-methoxy-4'-nitroflavone inhibits the reaction [the compound results in increased activity of AHR protein] (PMID 12668121)
- 3'-methoxy-4'-nitroflavone inhibits the reaction [the compound results in increased expression of AHR mRNA] (PMID 21493753)
- 4,7-phenanthroline inhibits the reaction [AHR promotes the reaction [the compound results in decreased uptake of Glucose]] (PMID 8738555)
- [4-cymene co-treated with gamma-terpinene co-treated with Thymol co-treated with carvacrol] inhibits the reaction [the compound results in increased activity of AHR protein] (PMID 29191726)
- [4-cymene co-treated with gamma-terpinene co-treated with Thymol] inhibits the reaction [the compound results in increased activity of AHR protein] (PMID 29191726)
- 4-cymene inhibits the reaction [the compound results in increased activity of AHR protein] (PMID 29191726)
- 6-methyl-1,3,8-trichlorodibenzofuran inhibits the reaction [the compound results in increased localization of and results in increased activity of AHR protein] (PMID 1329656, 8390116)
- 7-ketocholesterol inhibits the reaction [the compound binds to AHR protein] (PMID 11042205)
- 7-ketocholesterol inhibits the reaction [the compound promotes the reaction [AHR protein binds to CYP1A1 enhancer]] (PMID 11042205)
- 7-ketocholesterol inhibits the reaction [the compound results in increased expression of AHR mRNA] (PMID 16480812)
- acetyleugenol inhibits the reaction [the compound results in increased activity of AHR protein] (PMID 29191726)
- AG 494 inhibits the reaction [the compound affects the localization of AHR protein] (PMID 20057149)
- AHR affects the reaction [the compound promotes the reaction [PLA2G4A protein results in increased secretion of Arachidonic Acid]] (PMID 19162293)

Compound: Tetrachlorodibenzodioxin (MeSH D013749)
